WIN 62577
Homo sapiens, Comparative Toxicogenomics Database, MeSH C086110

Interactions in context:
- WIN 62577 inhibits the reaction [N-Methylscopolamine binds to CHRM1 protein] (PMID 16709648)
- WIN 62577 inhibits the reaction [Quinuclidinyl Benzilate binds to CHRM1 protein] (PMID 16709648)
- [WIN 62577 co-treated with Quinuclidinyl Benzilate] inhibits the reaction [(4-(m-Chlorophenylcarbamoyloxy)-2-butynyl)trimethylammonium Chloride binds to CHRM4 protein] (PMID 16709648)
- [WIN 62577 co-treated with Quinuclidinyl Benzilate] inhibits the reaction [Acetylcholine binds to CHRM4 protein] (PMID 16709648)
- [WIN 62577 co-treated with Quinuclidinyl Benzilate] inhibits the reaction [Atropine binds to CHRM4 protein] (PMID 16709648)
- [WIN 62577 co-treated with Quinuclidinyl Benzilate] inhibits the reaction [xanomeline binds to CHRM4 protein] (PMID 16709648)
- WIN 62577 inhibits the reaction [Alcuronium binds to CHRM4 protein] (PMID 16709648)
- WIN 62577 inhibits the reaction [brucine binds to CHRM4 protein] (PMID 16709648)
- WIN 62577 inhibits the reaction [heptane-1,7-bis-(dimethyl-3'-phthalimidopropyl)ammonium bromide binds to CHRM4 protein] (PMID 16709648)
- WIN 62577 inhibits the reaction [Quinuclidinyl Benzilate binds to CHRM4 protein] (PMID 16709648)
